Pathway figure: Proposed model of the regulation of erythropoiesis by heme and the HRI-ISR pathway during ID
Paper: HRI coordinates translation necessary for protein homeostasis and mitochondrial function in erythropoiesis. Shuping Zhang, et al. eLife. 2019;8:e46976. PMC6533081, Figure 8
Text mining of the figure suggests these Homo sapiens genes: EPO, GRB10, ATF4, ATF5

Caption: Diet-induced systemic ID results in heme deficiency, which activates HRI to phosphorylate its substrate eIF2α. The primary function of eIF2αP is to inhibit general protein synthesis in both the cytoplasm and mitochondria via decreased translation of ribosomal protein mRNAs from both cellular compartments. In the absence of HRI, continued protein synthesis results in the accumulation of unfolded proteins in both the cytoplasm and mitochondria, leading to proteotoxicity and mitochonfrial dysfunction. Second, eIF2αP also enhances the translation of Atf4 mRNA via regulation by uORFs. Atf4 mRNA is the mRNA that shows the greatest differences in translation levels between Wt and Hri–/– EBs. The ATF4 protein induces the expression of three genetic pathways to activate mitochondrial UPR (UPRmt), reprogram mitochondrial metabolism and reduce oxidative stress, all of which enables adaptation to ID and erythroid differentiation. Strikingly, the expression of ATF4 target genes is most highly activated in ID and requires HRI. Thus, assessment of the global genome-wide gene expression of primary EBs in vivo reveals that HRI-ISR contributes most significantly to adaptation to ID. We have shown previously that HRI-ISR suppressed mTORC1 signaling, which is activated by elevated Epo levels in ID (). Here, we provide evidence that GRB10 that is induced by ATF4 may be one of the molecules involved in the repression of mTORC1 signaling.
